Level of organisation: Tissue
Organ: olfactory organ
Component: process atrophy (D001284), object olfactory epithelium (UBERON:0001997), action increased
Component: process necrotic cell death (GO:0070265), action increased
Upstream events: Increase, Cytotoxicity
Downstream events: Increase, Respiratory or Squamous Metaplasia
Taxa (evidence): rat (high), mouse (high), human (moderate)

Name: Increase, Tissue Degeneration, Necrosis & Atrophy
Key event 868, AOP-Wiki

Part of:
- Intracellular Acidification Induced Olfactory Epithelial Injury Leading to Site of Contact Nasal Tumors (AOP 136, as key event)

How it works:
Sustained cytotoxicity of cell types comprising the olfactory epithelium, (e.g. olfactory sensory neurons, sustentacular cells, Bowmans glands) causes cell death and a reduction in cell numbers/volume of cells. Normal replacement of the cells may not occur in the presence of the cytotoxic agent. Tissue necrosis, degeneration (deterioration and loss of function) and atrophy (reduction in tissue mass), are observed.

How it is measured or detected:
Tissue atrophy/degeneration/necrosis is measured histologically is cross-sections of the nose. The absence of cell types specific to the olfactory epithelium, including Bowmans Glands, Sustanticular cells and sensory cells is commonly reported as evidence of atrophy/degeneration of olfactory epithelium after exposure, for example for vinyl acetate, and a family of related esters[1]. The presence or absence of specific cell types can be determined histologically (e.g. by structure and location) or through immunohistochemical staining. Olfactory sensory neurons can be identified with great specificity by staining for olfactory marker protein[2].

Taxonomic applicability:
This event has been observed in the olfactory epithelium of rats and mice exposed by inhalation to one or more of the listed chemical initiators. Degeneration, necrosis and atrophy are expected in humans based conserved properties of the olfactory epithelium across species.

References:
- ↑ Hardisty, Garman, Harkema, Lomax and Morgan (1999). Histopathology of nasal olfactory mucosa from selected inhalation toxicity studies conducted with volatile chemicals. Toxicol Pathol. 27: 618-627
- ↑ Islam, Amuzie, Harkema and Pestka (2007). Neurotoxicity and inflammation in the nasal airways of mice exposed to the macrocyclic trichothecene mycotoxin roridin a: kinetics and potentiation by bacterial lipopolysaccharide coexposure. Toxicol Sci. 98: 526-541